Curated chemical-gene interactions, Comparative Toxicogenomics Database (part 5 of 6)
Organism: Homo sapiens

- [the compound results in increased abundance of mono-(2-ethylhexyl)phthalate] which results in decreased methylation of TFG promoter (PMID 33872906)
- [the compound results in increased abundance of 2-ethyl-5-carboxypentyl phthalate] which results in increased expression of TG mRNA (PMID 34708313)
- [the compound results in increased abundance of mono-(2-ethylhexyl)phthalate] which results in increased methylation of TH gene (PMID 33872906)
- the compound binds to and results in increased activity of THRA protein (PMID 33049310)
- the compound binds to and results in decreased activity of THRB protein (PMID 27633901)
- the compound binds to and results in increased activity of THRB protein (PMID 33049310)
- [the compound results in increased abundance of mono-(2-ethylhexyl)phthalate] which results in decreased methylation of TIAF1 5' UTR (PMID 33872906)
- [the compound co-treated with Carbonyl Cyanide m-Chlorophenyl Hydrazone] results in increased degradation of TIMM23 protein (PMID 33161305)
- 2-(4-morpholinyl)-8-phenyl-4H-1-benzopyran-4-one inhibits the reaction [the compound results in increased expression of TIMP2 mRNA] (PMID 19956873)
- 2-(4-morpholinyl)-8-phenyl-4H-1-benzopyran-4-one inhibits the reaction [the compound results in increased expression of TIMP2 protein] (PMID 19956873)
- Fulvestrant inhibits the reaction [the compound results in increased expression of TIMP2 mRNA] (PMID 19956873)
- Fulvestrant inhibits the reaction [the compound results in increased expression of TIMP2 protein] (PMID 19956873)
- [the compound co-treated with Asian ginseng] results in decreased expression of TLR1 mRNA (PMID 35818422)
- [the compound co-treated with Asian ginseng] results in decreased expression of TLR5 mRNA (PMID 35818422)
- [the compound results in increased abundance of mono-(2-ethylhexyl)phthalate] which results in decreased methylation of TLX1 promoter (PMID 33872906)
- [the compound results in increased abundance of mono-(2-ethylhexyl)phthalate] which results in decreased methylation of TMEM52 5' UTR (PMID 33872906)
- 4-methyl-N1-(3-phenylpropyl)benzene-1,2-diamine inhibits the reaction [the compound results in increased expression of TNF protein] (PMID 36774801)
- Plant Extracts inhibits the reaction [the compound results in increased expression of TNF mRNA] (PMID 20082445)
- prolinedithiocarbamate inhibits the reaction [the compound results in increased expression of TNF mRNA] (PMID 32991955)
- prolinedithiocarbamate inhibits the reaction [the compound results in increased expression of TNF protein] (PMID 32991955)
- the compound inhibits the reaction [lipopolysaccharide, Escherichia coli O111 B4 results in increased expression of TNFAIP3 protein] (PMID 28673093)
- [the compound co-treated with Asian ginseng] results in increased expression of TNFRSF1B mRNA (PMID 35818422)
- Asian ginseng inhibits the reaction [the compound results in increased expression of TNFRSF4 mRNA] (PMID 35818422)
- [the compound results in increased abundance of mono-(2-ethylhexyl)phthalate] which results in increased methylation of TNFSF11 gene (PMID 33872906)
- Asian ginseng inhibits the reaction [the compound results in increased expression of TNIP3 mRNA] (PMID 35818422)
- [the compound results in increased abundance of mono-(2-ethylhexyl)phthalate] which results in decreased methylation of TNR 5' UTR (PMID 33872906)
- [the compound results in increased abundance of mono-(2-ethylhexyl)phthalate] which results in increased methylation of TOE1 gene (PMID 33872906)
- [the compound co-treated with Carbonyl Cyanide m-Chlorophenyl Hydrazone] results in increased degradation of TOMM20 protein (PMID 33161305)
- [Colforsin co-treated with the compound] affects the expression of TPTEP2-CSNK1E mRNA (PMID 35892601)
- Wortmannin inhibits the reaction [the compound results in increased expression of TRHR protein] (PMID 28065941)
- [the compound results in increased abundance of mono-(2-ethylhexyl)phthalate] which results in increased methylation of TRIM26 gene (PMID 33872906)
- [the compound results in increased abundance of mono(2-ethyl-5-oxohexyl)phthalate] which results in decreased secretion of TSHB protein (PMID 29734584)
- [the compound results in increased abundance of mono-(2-ethylhexyl)phthalate] which results in decreased methylation of TSLP promoter (PMID 33872906)
- [the compound results in increased abundance of mono-(2-ethylhexyl)phthalate] which results in increased methylation of TTC34 gene (PMID 33872906)
- [the compound results in increased abundance of mono-(2-ethylhexyl)phthalate] which results in increased methylation of TTC40 gene (PMID 33872906)
- the compound affects the secretion of and results in decreased uptake of TTR protein (PMID 32201330)
- [the compound results in increased abundance of mono-(2-ethylhexyl)phthalate] which results in increased methylation of TUBGCP3 gene (PMID 33872906)
- [the compound results in increased abundance of mono-(2-ethylhexyl)phthalate] which results in increased methylation of TXN gene (PMID 33872906)
- [the compound results in increased abundance of mono-(2-ethylhexyl)phthalate] which results in increased methylation of UBD gene (PMID 33872906)
- [the compound results in increased abundance of mono-(2-ethylhexyl)phthalate] which results in increased methylation of UBE2F-SCLY gene (PMID 33872906)
- [the compound results in increased abundance of mono-(2-ethylhexyl)phthalate] which results in increased methylation of UBIAD1 exon (PMID 33872906)
- [the compound results in increased abundance of mono-(2-ethylhexyl)phthalate] which results in increased methylation of UBTD2 gene (PMID 33872906)
- [the compound co-treated with Asian ginseng] results in increased expression of UCN mRNA (PMID 35818422)
- [the compound results in increased abundance of mono-(2-ethylhexyl)phthalate] which results in increased methylation of USP3 gene (PMID 33872906)
- [the compound results in increased abundance of mono-(2-ethylhexyl)phthalate] which results in decreased methylation of VAMP2 gene (PMID 33872906)
- [the compound results in increased abundance of mono-(2-ethylhexyl)phthalate] which results in increased methylation of VARS gene (PMID 33872906)
- [the compound co-treated with Carbonyl Cyanide m-Chlorophenyl Hydrazone] results in increased degradation of VDAC1 protein (PMID 33161305)
- Asian ginseng inhibits the reaction [the compound results in increased expression of and results in increased secretion of VEGFA protein] (PMID 35818422)
- the compound affects the reaction [Oxygen deficiency results in increased secretion of VEGFA protein] (PMID 30851587)
- the compound results in increased expression of and results in increased secretion of VEGFA mRNA (PMID 35818422)
- [the compound co-treated with Asian ginseng] results in decreased expression of VNN1 mRNA (PMID 35818422)
- [the compound results in increased abundance of mono-(2-ethylhexyl)phthalate] which results in decreased methylation of VPS37C 5' UTR (PMID 33872906)
- [the compound results in increased abundance of mono-(2-ethylhexyl)phthalate] which results in increased methylation of VPS53 gene (PMID 33872906)
- [the compound results in increased abundance of mono-(2-ethylhexyl)phthalate] which results in decreased methylation of WDR63 promoter (PMID 33872906)
- [the compound results in increased abundance of mono-(2-ethylhexyl)phthalate] which results in increased methylation of WNK2 gene (PMID 33872906)
- Asian ginseng inhibits the reaction [the compound results in decreased expression of XCL1 mRNA] (PMID 35818422)
- [the compound results in increased abundance of mono-(2-ethylhexyl)phthalate] which results in decreased methylation of YTHDF1 promoter (PMID 33872906)
- [the compound results in increased abundance of mono-(2-ethylhexyl)phthalate] which results in increased methylation of YY1P2 gene (PMID 33872906)
- [the compound results in increased abundance of mono-(2-ethylhexyl)phthalate] which results in decreased methylation of ZC3H10 promoter (PMID 33872906)
- [the compound results in increased abundance of mono-(2-ethylhexyl)phthalate] which results in increased methylation of ZC3H7B gene (PMID 33872906)
- [the compound results in increased abundance of mono-(2-ethylhexyl)phthalate] which results in decreased methylation of ZNF114 5' UTR (PMID 33872906)
- [the compound results in increased abundance of mono-(2-ethylhexyl)phthalate] which results in decreased methylation of ZNF492 promoter (PMID 33872906)
- [the compound results in increased abundance of mono-(2-ethylhexyl)phthalate] which results in increased methylation of ZNF502 gene (PMID 33872906)
- [the compound results in increased abundance of mono-(2-ethylhexyl)phthalate] which results in decreased methylation of ZNF618 gene (PMID 33872906)
- [the compound results in increased abundance of mono-(2-ethylhexyl)phthalate] which results in decreased methylation of ZNF644 5' UTR (PMID 33872906)
- [the compound results in increased abundance of mono-(2-ethylhexyl)phthalate] which results in increased methylation of ZNF704 gene (PMID 33872906)
- [the compound results in increased abundance of mono-(2-ethylhexyl)phthalate] which results in decreased methylation of ZNF721 5' UTR (PMID 33872906)
- [the compound results in increased abundance of mono-(2-ethylhexyl)phthalate] which results in increased methylation of ZNF91 gene (PMID 33872906)

Effects on cell and tissue processes:
- [diethyl phthalate co-treated with the compound co-treated with Dibutyl Phthalate co-treated with diisononyl phthalate co-treated with diisobutyl phthalate co-treated with butylbenzyl phthalate] inhibits the reaction [CGA protein results in increased activation of protein kinase A activity], in Ovary, Granulosa Cells (PMID 37552060)
- the compound results in decreased alcohol dehydrogenase (NAD+) activity (PMID 34534558)
- benzyloxycarbonyl-valyl-alanyl-aspartic acid analog inhibits the reaction [the compound results in increased apoptotic process], in Neurons, Cell Line, Tumor (PMID 25068794)
- the compound inhibits the reaction [Camptothecin results in increased apoptotic process], in Lung, Cell Line, Tumor (PMID 36394428)
- the compound results in increased apoptotic process, in Neurons, Cell Line, Tumor (PMID 25068794)
- the compound results in increased apoptotic process, in Embryoid Bodies, Cell Line (PMID 31163220)
- HDAC4 mutant form inhibits the reaction [the compound results in increased apoptotic process], in Neurons, Cells, Cultured (PMID 25068794)
- MC1568 inhibits the reaction [the compound results in increased apoptotic process], in Neurons, Cell Line, Tumor (PMID 25068794)
- SP3 gene inhibits the reaction [the compound results in increased apoptotic process], in Neurons, Cells, Cultured (PMID 25068794)
- trichostatin A inhibits the reaction [the compound results in increased apoptotic process], in Neurons, Cell Line, Tumor (PMID 25068794)
- the compound affects ATP metabolic process, in Induced Pluripotent Stem Cells (PMID 32949729)
- the compound affects ATP metabolic process, in Neural Stem Cells (PMID 32949729)
- the compound affects ATP metabolic process, in Hep G2 Cells, Intracellular Space (PMID 34822940)
- [the compound affects ATP metabolic process] which results in decreased abundance of Adenosine Triphosphate, in Induced Pluripotent Stem Cells (PMID 32949729)
- [the compound affects ATP metabolic process] which results in decreased abundance of Adenosine Triphosphate, in Neural Stem Cells (PMID 32949729)
- [the compound affects ATP metabolic process] which results in decreased abundance of Adenosine Triphosphate, in Hep G2 Cells, Intracellular Space (PMID 34822940)
- the compound inhibits the reaction [[Camptothecin affects autophagosome assembly] which results in increased autophagosome], in Lung, Cell Line, Tumor (PMID 36394428)
- the compound inhibits the reaction [Caffeine results in increased calcium ion export across plasma membrane], in Embryonic Stem Cells, Myocytes, Cardiac (PMID 25799571)
- [Dibutyl Phthalate co-treated with bisphenol A co-treated with the compound] inhibits the reaction [INSL3 protein results in increased cAMP biosynthetic process], in HEK293 Cells (PMID 32126385)
- [diethyl phthalate co-treated with the compound co-treated with Dibutyl Phthalate co-treated with diisononyl phthalate co-treated with diisobutyl phthalate co-treated with butylbenzyl phthalate] inhibits the reaction [CGA protein results in increased cAMP biosynthetic process], in Ovary, Granulosa Cells (PMID 37552060)
- the compound affects cAMP transport, in Thyroid Gland, Cells, Cultured (PMID 26985823)
- [the compound affects cAMP transport] which results in decreased secretion of Cyclic AMP, in Thyroid Gland, Cells, Cultured (PMID 26985823)
- the compound affects cell communication by electrical coupling involved in cardiac conduction, in Induced Pluripotent Stem Cells, Myocytes, Cardiac (PMID 37812252)
- the compound affects cell growth, in Thyroid Gland, Cell Line, Tumor (PMID 30543897)
- TSHR protein affects the reaction [the compound affects cell growth], in Thyroid Gland, Cell Line, Tumor (PMID 30543897)
- the compound results in increased cell migration, in MCF-7 Cells (PMID 36328110)
- the compound results in increased cell migration, in Breast, Cell Line, Tumor (PMID 36328110)
- the compound affects cell population proliferation, in Thyroid Gland, Cell Line, Tumor (PMID 30543897)
- the compound inhibits the reaction [[Doxorubicin affects regulation of cellular response to drug] which results in decreased cell population proliferation], in MCF-7 Cells (PMID 34801851)
- the compound inhibits the reaction [[Doxorubicin affects regulation of cellular response to drug] which results in decreased cell population proliferation], in MDA-MB-231 Cells (PMID 34801851)
- the compound inhibits the reaction [[Paclitaxel affects regulation of cellular response to drug] which results in decreased cell population proliferation], in MCF-7 Cells (PMID 34801851)
- the compound inhibits the reaction [[Paclitaxel affects regulation of cellular response to drug] which results in decreased cell population proliferation], in MDA-MB-231 Cells (PMID 34801851)
- the compound results in decreased cell population proliferation, in Neurons, Cell Line, Tumor (PMID 25068794)
- the compound results in increased cell population proliferation, in MCF-7 Cells (PMID 24213142, 36328110)
- the compound results in increased cell population proliferation, in Breast, Cell Line, Tumor (PMID 36328110)
- Fulvestrant inhibits the reaction [the compound results in increased cell population proliferation], in MCF-7 Cells (PMID 24213142)
- MC1568 inhibits the reaction [the compound results in decreased cell population proliferation], in Neurons, Cell Line, Tumor (PMID 25068794)
- trichostatin A inhibits the reaction [the compound results in decreased cell population proliferation], in Neurons, Cell Line, Tumor (PMID 25068794)
- TSHR protein affects the reaction [the compound affects cell population proliferation], in Thyroid Gland, Cell Line, Tumor (PMID 30543897)
- carvacrol inhibits the reaction [the compound results in decreased cellular metabolic process], in HEK293 Cells (PMID 35521929)
- the compound inhibits the reaction [Camptothecin results in decreased cellular metabolic process], in Lung, Cell Line, Tumor (PMID 36394428)
- the compound results in decreased cellular metabolic process, in Embryoid Bodies, Cell Line (PMID 31163220)
- the compound results in decreased cellular metabolic process, in HEK293 Cells (PMID 31112013, 35521929)
- the compound results in decreased cellular metabolic process, in Hep G2 Cells (PMID 34822940)
- the compound results in decreased cellular metabolic process, in Insulin-Secreting Cells, Cell Line, Tumor (PMID 35457000)
- the compound results in decreased cellular metabolic process, in HaCaT Cells (PMID 35887207)
- the compound results in increased cellular metabolic process, in MCF-7 Cells (PMID 36328110)
- the compound results in increased cellular metabolic process, in Breast, Cell Line, Tumor (PMID 36328110)
- the compound results in increased cellular metabolic process, in Thyroid Gland, Epithelial Cells, Cell Line, Transformed (PMID 28065941)
- Thymol inhibits the reaction [the compound results in decreased cellular metabolic process], in HEK293 Cells (PMID 35521929)
- the compound results in decreased cellular response to camptothecin, in MCF-7 Cells (PMID 30720231)
- the compound results in decreased cellular response to camptothecin, in MCF-7 Cells, Heterografts (PMID 30720231)
- ESR1 promotes the reaction [the compound results in decreased cellular response to camptothecin], in MCF-7 Cells (PMID 30720231)
- the compound results in increased cellular response to DNA damage stimulus, in Thyroid Gland, Cell Line, Tumor (PMID 30543897)
- the compound results in increased cellular response to DNA damage stimulus, in Hep G2 Cells, Intracellular Space (PMID 34822940)
- [the compound results in increased cellular response to DNA damage stimulus] which results in increased abundance of 8-Hydroxy-2'-Deoxyguanosine, in Hep G2 Cells, Intracellular Space (PMID 34822940)
- [[the compound results in increased abundance of mono(2-ethyl-5-hydroxyhexyl) phthalate] which results in increased cellular response to oxidative stress] which results in increased abundance of 8-Hydroxy-2'-Deoxyguanosine, in Urine (PMID 38503103)
- [[the compound results in increased abundance of mono-(2-ethylhexyl)phthalate] which results in increased cellular response to oxidative stress] which results in increased abundance of 8-Hydroxy-2'-Deoxyguanosine, in Urine (PMID 38503103)
- [Aphidicolin results in increased cellular response to toxic substance] which results in increased susceptibility to the compound, in Keratinocytes (PMID 29502735)
- the compound affects cellular response to UV-B, in HaCaT Cells (PMID 35887207)
- [the compound affects cellular response to UV-B] which results in decreased expression of BAX protein, in HaCaT Cells (PMID 35887207)
- [the compound affects cellular response to UV-B] which results in decreased expression of CDH1 protein, in HaCaT Cells (PMID 35887207)
- [the compound affects cellular response to UV-B] which results in decreased expression of CLDN1 protein, in HaCaT Cells (PMID 35887207)
- [the compound affects cellular response to UV-B] which results in decreased expression of ERO1A protein, in HaCaT Cells (PMID 35887207)
- [the compound affects cellular response to UV-B] which results in decreased expression of TJP1 protein, in HaCaT Cells (PMID 35887207)
- [the compound affects cellular response to UV-B] which results in decreased expression of XBP1 protein, in HaCaT Cells (PMID 35887207)
- [the compound affects cellular response to UV-B] which results in decreased phosphorylation of MAPK1 protein, in HaCaT Cells (PMID 35887207)
- [the compound affects cellular response to UV-B] which results in decreased phosphorylation of MAPK3 protein, in HaCaT Cells (PMID 35887207)
- [the compound affects cellular response to UV-B] which results in increased expression of CANX protein, in HaCaT Cells (PMID 35887207)
- [the compound affects cellular response to UV-B] which results in increased expression of ERN1 protein, in HaCaT Cells (PMID 35887207)
- [the compound affects cellular response to UV-B] which results in increased expression of RELA protein, in HaCaT Cells (PMID 35887207)
- [the compound affects cellular response to UV-B] which results in increased phosphorylation of MAPK8 protein, in HaCaT Cells (PMID 35887207)
- [the compound co-treated with diisononyl phthalate co-treated with butylbenzyl phthalate co-treated with lead nitrate co-treated with Mercury] affects choline metabolic process, in Liver, Hepatocytes, Cell Line (PMID 32949613)
- the compound results in increased cilium assembly, in HEK293 Cells (PMID 33526986)
- the compound results in increased cilium assembly, in HeLa Cells (PMID 33526986)
- Acetylcysteine inhibits the reaction [[the compound results in increased detection of oxidative stress] which results in increased abundance of Reactive Oxygen Species], in Thyroid Gland, Epithelial Cells, Cell Line, Transformed (PMID 28065941)
- the compound results in increased detection of oxidative stress, in Urine (PMID 27352406)
- the compound results in increased detection of oxidative stress, in Hep G2 Cells, Intracellular Space (PMID 34822940)
- the compound results in increased detection of oxidative stress, in Thyroid Gland, Epithelial Cells, Cell Line, Transformed (PMID 28065941)
- [the compound results in increased detection of oxidative stress] which results in increased abundance of 8-Hydroxy-2'-Deoxyguanosine, in Hep G2 Cells, Intracellular Space (PMID 34822940)
- [the compound results in increased detection of oxidative stress] which results in increased abundance of Malondialdehyde, in Hep G2 Cells, Intracellular Space (PMID 34822940)
- [the compound results in increased detection of oxidative stress] which results in increased abundance of Reactive Oxygen Species, in Thyroid Gland, Epithelial Cells, Cell Line, Transformed (PMID 28065941)
- carvacrol inhibits the reaction [the compound results in increased DNA catabolic process, endonucleolytic], in HEK293 Cells (PMID 35521929)
- the compound inhibits the reaction [Camptothecin results in increased DNA catabolic process, endonucleolytic], in Lung, Cell Line, Tumor (PMID 36394428)
- the compound results in increased DNA catabolic process, endonucleolytic, in HEK293 Cells (PMID 35521929)
- Thymol inhibits the reaction [the compound results in increased DNA catabolic process, endonucleolytic], in HEK293 Cells (PMID 35521929)
- [[the compound results in increased abundance of mono-(2-ethylhexyl)phthalate] which affects DNA methylation on cytosine within a CG sequence] which affects epigenetic regulation of gene expression, in Umbilical Cord, Fetal Blood (PMID 33872906)
- [Phthalic Acids results in increased abundance of the compound] which affects DNA methylation on cytosine within a CG sequence, in Fetal Blood (PMID 37120575)
- [Phthalic Acids results in increased abundance of the compound] which results in decreased embryonic hindlimb morphogenesis, in Femur (PMID 24503621)
- [[Phthalic Acids results in increased abundance of the compound] which results in increased estradiol secretion] which results in increased abundance of Estradiol, in Serum (PMID 28637469)
- [the compound results in increased negative regulation of mitotic cell cycle] which results in increased G0 to G1 transition, in Embryoid Bodies, Cell Line (PMID 31163220)
- the compound results in decreased glucose homeostasis, in Hep G2 Cells (PMID 31228551)
- [the compound results in decreased glucose homeostasis] which results in decreased abundance of Glycogen, in Hep G2 Cells (PMID 31228551)
- [the compound results in decreased glucose homeostasis] which results in increased chemical synthesis of and results in increased abundance of Glucose, in Hep G2 Cells (PMID 31228551)
- 2-chloro-5-nitrobenzanilide inhibits the reaction [the compound results in decreased glucose import], in Hepatocytes, Cell Line (PMID 28025108)
- the compound results in decreased glucose import, in Hepatocytes, Cell Line (PMID 28025108)
- carvacrol inhibits the reaction [[the compound affects glutathione metabolic process] which results in decreased abundance of Glutathione], in HEK293 Cells (PMID 35521929)
- carvacrol inhibits the reaction [[the compound affects glutathione metabolic process] which results in increased abundance of Glutathione Disulfide], in HEK293 Cells (PMID 35521929)
- the compound affects glutathione metabolic process, in HEK293 Cells (PMID 35521929)
- [the compound affects glutathione metabolic process] which results in decreased abundance of Glutathione, in HEK293 Cells (PMID 35521929)
- [the compound affects glutathione metabolic process] which results in increased abundance of Glutathione Disulfide, in HEK293 Cells (PMID 35521929)
- Thymol inhibits the reaction [[the compound affects glutathione metabolic process] which results in decreased abundance of Glutathione], in HEK293 Cells (PMID 35521929)
- Thymol inhibits the reaction [[the compound affects glutathione metabolic process] which results in increased abundance of Glutathione Disulfide], in HEK293 Cells (PMID 35521929)
- the compound affects heart contraction, in Embryonic Stem Cells, Myocytes, Cardiac (PMID 25799571)
- the compound results in decreased heart contraction, in Embryonic Stem Cells, Myocytes, Cardiac (PMID 25799571)
- the compound results in increased histone H3 acetylation, in A549 Cells (PMID 37545493)
- the compound results in increased histone H3-K36 trimethylation, in A549 Cells (PMID 37545493)
- the compound results in increased histone H3-K4 trimethylation, in A549 Cells (PMID 37545493)
- the compound results in increased histone H3-K79 methylation, in A549 Cells (PMID 37545493)
- the compound results in increased histone H4 acetylation, in A549 Cells (PMID 37545493)
- 2-chloro-5-nitrobenzanilide inhibits the reaction [the compound results in increased lipid catabolic process], in Hepatocytes, Cell Line (PMID 28025108)
- carvacrol inhibits the reaction [[the compound affects lipid catabolic process] which results in increased abundance of Malondialdehyde], in HEK293 Cells (PMID 35521929)
- the compound affects lipid catabolic process, in HEK293 Cells (PMID 35521929)
- [the compound affects lipid catabolic process] which results in increased abundance of Malondialdehyde, in HEK293 Cells (PMID 35521929)
- the compound results in increased lipid catabolic process, in Hepatocytes, Cell Line (PMID 28025108)
- the compound results in increased lipid catabolic process, in HEK293 Cells (PMID 31112013)
- Thymol inhibits the reaction [[the compound affects lipid catabolic process] which results in increased abundance of Malondialdehyde], in HEK293 Cells (PMID 35521929)
- the compound promotes the reaction [[Dexamethasone co-treated with 1-Methyl-3-isobutylxanthine co-treated with INS protein] results in increased lipid droplet formation], in Bone Marrow, Mesenchymal Stem Cells, Cells, Cultured (PMID 34864131)
- the compound results in increased lipid droplet formation, in Hepatocytes, Cell Line, Tumor (PMID 32353385)
- the compound results in increased lipid droplet formation, in Liver, Cell Line, Transformed (PMID 38092172)
- the compound results in increased lipid droplet formation, in Hep G2 Cells (PMID 39778647)
- [Oleic Acid co-treated with the compound] results in increased lipid droplet formation, in Liver, Cell Line, Transformed (PMID 38092172)
- the compound results in decreased lipid homeostasis, in Hepatocytes, Cell Line, Tumor (PMID 32353385)
- [the compound results in decreased lipid homeostasis] which results in decreased abundance of Sphingomyelins, in Hepatocytes, Cell Line, Tumor (PMID 32353385)

Compound: Diethylhexyl Phthalate (MeSH D004051)
